Compound: Aeruginopeptin 95B
KEGG compound C15745

Properties:
* Formula: C56H79N9O17
* Exact mass: 1149.5594
* Mol weight: 1150.28
* Sequence: 0 Hpl  1 Thr  2 Gln  3 Thr  4 Tyr  5 Ahp  6 Thr  7 Phe  8 Ile (Cyclization: 3-8)
* Type: NRP
* Organism: Microcystis aeruginosa TAC 95

Comment:
* 4 Tyr is modified by 1',2',3',4'-tetrahydro. (i.e. 1',2',3',4'-tetrahydrotyrosine, ThTyr)
* 7 Phe is modified by N-methyl. (i.e. N-Methylphenylalanine, MePhe)

Cross-references:
* PubChem: 47205071
* KNApSAcK: C00031567
* NIKKAJI: J2.795.904K
